Estradiol (part 21 of 36)
Homo sapiens, Comparative Toxicogenomics Database, MeSH D004958

- [Estradiol co-treated with Progesterone] results in decreased expression of LGALS3 mRNA (PMID 20660070)
- [Estradiol co-treated with Tetrachlorodibenzodioxin] results in increased expression of LGALS3BP mRNA (PMID 19619570)
- [Estradiol co-treated with TGFB1 protein] results in decreased expression of LGALS7B mRNA (PMID 30165855)
- [Estradiol co-treated with Tetrachlorodibenzodioxin] results in increased expression of LGALS8 mRNA (PMID 19619570)
- [Estradiol co-treated with TGFB1 protein] results in decreased expression of LGR4 mRNA (PMID 30165855)
- [Estradiol co-treated with TGFB1 protein] results in increased expression of LHB mRNA (PMID 30165855)
- LHB protein results in increased abundance of Estradiol (PMID 23433069)
- [Estradiol co-treated with TGFB1 protein] results in increased expression of LHFPL2 mRNA (PMID 30165855)
- [Estradiol co-treated with TGFB1 protein] results in increased expression of LHX6 mRNA (PMID 30165855)
- [Estradiol co-treated with LIF protein] results in increased phosphorylation of MAPK1 protein (PMID 14975756)
- [Estradiol co-treated with LIF protein] results in increased phosphorylation of MAPK3 protein (PMID 14975756)
- [Estradiol co-treated with Progesterone] results in decreased expression of LIF mRNA (PMID 20660070)
- Estradiol inhibits the reaction [LIF protein results in increased activity of STAT3 protein] (PMID 14975756)
- [Estradiol co-treated with TGFB1 protein] results in increased expression of LIMA1 mRNA (PMID 30165855)
- [Estradiol co-treated with Tetrachlorodibenzodioxin] results in increased expression of LIMCH1 mRNA (PMID 19619570)
- [Estradiol co-treated with TGFB1 protein] results in decreased expression of LIMCH1 mRNA (PMID 30165855)
- Raloxifene Hydrochloride promotes the reaction [Estradiol results in increased expression of LIMCH1 mRNA] (PMID 21185374)
- [Estradiol co-treated with TGFB1 protein] results in increased expression of LIMD2 mRNA (PMID 30165855)
- [Estradiol co-treated with TGFB1 protein] results in increased expression of LIMK1 mRNA (PMID 30165855)
- [Estradiol co-treated with Tetrachlorodibenzodioxin] results in increased expression of LIN7A mRNA (PMID 19619570)
- [Estradiol co-treated with Tetrachlorodibenzodioxin] results in increased expression of LINC00312 mRNA (PMID 19619570)
- LINC00559 gene SNP affects the susceptibility to Estradiol (PMID 25622337)
- [Estradiol co-treated with TGFB1 protein] results in decreased expression of LIPE mRNA (PMID 30165855)
- [Estradiol co-treated with TGFB1 protein] results in increased expression of LIPG mRNA (PMID 30165855)
- [Estradiol co-treated with TGFB1 protein] results in decreased expression of LIPH mRNA (PMID 30165855)
- [Raloxifene Hydrochloride co-treated with Estradiol] results in increased expression of LIPH mRNA (PMID 21185374)
- [Estradiol co-treated with TGFB1 protein] results in decreased expression of LLGL2 mRNA (PMID 30165855)
- [Estradiol co-treated with Progesterone] results in increased expression of LMCD1 mRNA (PMID 20660070)
- [Estradiol co-treated with Tetrachlorodibenzodioxin] results in increased expression of LMCD1 mRNA (PMID 19619570)
- [Estradiol co-treated with TGFB1 protein] results in increased expression of LMCD1 mRNA (PMID 30165855)
- [Estradiol co-treated with TGFB1 protein] results in decreased expression of LMO2 mRNA (PMID 30165855)
- [Estradiol co-treated with TGFB1 protein] results in decreased expression of LMO7 mRNA (PMID 30165855)
- [Estradiol co-treated with TGFB1 protein] results in decreased expression of LMOD1 mRNA (PMID 30165855)
- [Estradiol co-treated with TGFB1 protein] results in decreased expression of LNX1 mRNA (PMID 30165855)
- [Estradiol co-treated with TGFB1 protein] results in increased expression of LOX mRNA (PMID 30165855)
- [Estradiol co-treated with Tetrachlorodibenzodioxin] results in increased expression of LOXL1 mRNA (PMID 19619570)
- [Estradiol co-treated with TGFB1 protein] results in increased expression of LOXL1 mRNA (PMID 30165855)
- [Estradiol co-treated with Progesterone] results in decreased expression of LOXL4 mRNA (PMID 20660070)
- [Estradiol co-treated with Progesterone] results in increased expression of LOXL4 mRNA (PMID 20660070)
- Progesterone inhibits the reaction [Estradiol results in increased expression of LOXL4 mRNA] (PMID 21795739)
- [Estradiol co-treated with Bucladesine co-treated with Medroxyprogesterone Acetate] results in increased expression of LPAR3 mRNA (PMID 20823114)
- [Estradiol co-treated with TGFB1 protein] results in increased expression of LPAR5 mRNA (PMID 30165855)
- [Estradiol co-treated with TGFB1 protein] results in increased expression of LPCAT2 mRNA (PMID 30165855)
- [Estradiol co-treated with Progesterone] results in increased expression of LPCAT3 mRNA (PMID 20660070)
- [Estradiol co-treated with TGFB1 protein] results in decreased expression of LPL mRNA (PMID 30165855)
- [Estradiol co-treated with Medroxyprogesterone] affects the expression of LPO protein (PMID 16584521)
- [Estradiol co-treated with TGFB1 protein] results in increased expression of LPXN mRNA (PMID 30165855)
- [Estradiol co-treated with TGFB1 protein] results in decreased expression of LRAT mRNA (PMID 30165855)
- [Estradiol co-treated with TGFB1 protein] results in decreased expression of LRATD1 mRNA (PMID 30165855)
- [Estradiol co-treated with TGFB1 protein] results in decreased expression of LRATD2 mRNA (PMID 30165855)
- [Estradiol co-treated with Norethindrone Acetate] results in increased expression of LRG1 mRNA (PMID 22217510)
- [Estradiol co-treated with TGFB1 protein] results in decreased expression of LRG1 mRNA (PMID 30165855)
- [Estradiol co-treated with TGFB1 protein] results in decreased expression of LRIG1 mRNA (PMID 30165855)
- [Estradiol co-treated with TGFB1 protein] results in increased expression of LRP12 mRNA (PMID 30165855)
- [Estradiol co-treated with TGFB1 protein] results in increased expression of LRP3 mRNA (PMID 30165855)
- [Estradiol co-treated with Progesterone] results in increased expression of LRP4 mRNA (PMID 20660070)
- [Estradiol co-treated with Tetrachlorodibenzodioxin] results in increased expression of LRP5 mRNA (PMID 19619570)
- [Estradiol co-treated with Progesterone] results in decreased expression of LRP8 mRNA (PMID 20660070)
- [Estradiol co-treated with Progesterone] results in increased expression of LRRC1 mRNA (PMID 20660070)
- [Estradiol co-treated with Progesterone] results in decreased expression of LRRC17 mRNA (PMID 20660070)
- [Estradiol co-treated with TGFB1 protein] results in increased expression of LRRC17 mRNA (PMID 30165855)
- [Estradiol co-treated with TGFB1 protein] results in decreased expression of LRRC26 mRNA (PMID 30165855)
- [Progesterone co-treated with Estradiol] results in decreased expression of LRRC32 mRNA (PMID 17404688)
- [Estradiol co-treated with Norethindrone Acetate] results in increased expression of LRRC4 mRNA (PMID 22217510)
- [Estradiol co-treated with TGFB1 protein] results in decreased expression of LRRC75A mRNA (PMID 30165855)
- [Estradiol co-treated with TGFB1 protein] results in increased expression of LRRC75B mRNA (PMID 30165855)
- [Estradiol co-treated with TGFB1 protein] results in decreased expression of LRRC8B mRNA (PMID 30165855)
- [Estradiol co-treated with Progesterone] results in decreased expression of LRRC8C mRNA (PMID 20660070)
- [Estradiol co-treated with TGFB1 protein] results in increased expression of LRRC8C mRNA (PMID 30165855)
- [Estradiol co-treated with TGFB1 protein] results in decreased expression of LRRC8D mRNA (PMID 30165855)
- [Progesterone co-treated with Estradiol] results in decreased expression of LRRC8D mRNA (PMID 17404688)
- Estradiol inhibits the reaction [Manganese results in increased expression of LRRK2 mRNA] (PMID 38857675)
- [Estradiol co-treated with Progesterone] results in decreased expression of LRRN1 mRNA (PMID 20660070)
- [Estradiol co-treated with TGFB1 protein] results in increased expression of LRRN1 mRNA (PMID 30165855)
- [Estradiol co-treated with TGFB1 protein] results in increased expression of LSP1 mRNA (PMID 30165855)
- [Estradiol co-treated with Progesterone] results in increased expression of LSS mRNA (PMID 20660070)
- [Estradiol co-treated with Bucladesine co-treated with Medroxyprogesterone Acetate] results in increased expression of LTBP1 mRNA (PMID 20823114)
- [Estradiol co-treated with Progesterone] results in increased expression of LTBP1 mRNA (PMID 20660070)
- [Estradiol co-treated with TGFB1 protein] results in increased expression of LTBP1 mRNA (PMID 30165855)
- [Progesterone co-treated with Estradiol] results in increased expression of LTBP1 mRNA (PMID 17404688)
- [Estradiol co-treated with TGFB1 protein] results in increased expression of LTBP2 mRNA (PMID 30165855)
- [Estradiol co-treated with TGFB1 protein] results in increased expression of LTBP4 mRNA (PMID 30165855)
- Estradiol inhibits the reaction [Etoposide results in increased expression of LTBR mRNA] (PMID 19426747)
- [Estradiol co-treated with TGFB1 protein] results in decreased expression of LTC4S mRNA (PMID 30165855)
- Fulvestrant inhibits the reaction [Estradiol results in decreased expression of LTF mRNA] (PMID 31646340)
- [Estradiol co-treated with Tetrachlorodibenzodioxin] results in increased expression of LXN mRNA (PMID 19619570)
- [Estradiol co-treated with TGFB1 protein] results in decreased expression of LXN mRNA (PMID 30165855)
- [Progesterone co-treated with Estradiol] results in decreased expression of LXN mRNA (PMID 17404688)
- [Estradiol co-treated with TGFB1 protein] results in decreased expression of LY6E mRNA (PMID 30165855)
- [Estradiol co-treated with TGFB1 protein] results in increased expression of LYL1 mRNA (PMID 30165855)
- [Estradiol co-treated with Tetrachlorodibenzodioxin] results in decreased expression of LYN mRNA (PMID 19619570)
- [Raloxifene Hydrochloride co-treated with Estradiol] results in increased expression of LYN mRNA (PMID 21185374)
- [Progesterone co-treated with Estradiol] results in decreased expression of LYPD1 mRNA (PMID 17404688)
- [Estradiol co-treated with TGFB1 protein] results in decreased expression of LYPD6B mRNA (PMID 30165855)
- [Estradiol co-treated with Progesterone] results in decreased expression of LYZ mRNA (PMID 20660070)
- [Estradiol co-treated with TGFB1 protein] results in decreased expression of MAB21L4 mRNA (PMID 30165855)
- [Estradiol co-treated with TGFB1 protein] results in decreased expression of MACC1 mRNA (PMID 30165855)
- [Estradiol co-treated with Progesterone] results in increased expression of MAF mRNA (PMID 20660070)
- [Estradiol co-treated with TGFB1 protein] results in increased expression of MAF mRNA (PMID 30165855)
- [Estradiol co-treated with Progesterone] results in increased expression of MAFB mRNA (PMID 20660070)
- [Estradiol co-treated with Tetrachlorodibenzodioxin] results in increased expression of MAFF mRNA (PMID 19619570)
- [Estradiol co-treated with TGFB1 protein] results in increased expression of MAFF mRNA (PMID 30165855)
- Estradiol inhibits the reaction [Fulvestrant results in increased expression of MAFF mRNA] (PMID 31646340)
- 3,3'-diindolylmethane inhibits the reaction [Estradiol results in increased expression of MAGEA9 mRNA] (PMID 11179685)
- Tetrachlorodibenzodioxin inhibits the reaction [Estradiol results in increased expression of MAGEA9 mRNA] (PMID 11179685)
- [Estradiol co-treated with TGFB1 protein] results in increased expression of MAGED2 mRNA (PMID 30165855)
- [Estradiol co-treated with Progesterone] results in decreased expression of MAGED4 mRNA (PMID 20660070)
- [Progesterone co-treated with Estradiol] results in decreased expression of MAGED4 mRNA (PMID 17404688)
- [Estradiol co-treated with TGFB1 protein] results in increased expression of MAGEE1 mRNA (PMID 30165855)
- [Estradiol co-treated with TGFB1 protein] results in decreased expression of MAL2 mRNA (PMID 30165855)
- [Estradiol co-treated with Tetrachlorodibenzodioxin] results in decreased expression of MALL mRNA (PMID 19619570)
- [Estradiol co-treated with TGFB1 protein] results in increased expression of MAMDC2 mRNA (PMID 30165855)
- [Estradiol co-treated with TGFB1 protein] results in increased expression of MAML2 mRNA (PMID 30165855)
- [Estradiol co-treated with TGFB1 protein] results in increased expression of MAN1A1 mRNA (PMID 30165855)
- [Estradiol co-treated with TGFB1 protein] results in increased expression of MANF mRNA (PMID 30165855)
- [Estradiol co-treated with TGFB1 protein] results in decreased expression of MANSC1 mRNA (PMID 30165855)
- [Estradiol co-treated with Progesterone] results in increased expression of MAOA mRNA (PMID 20660070)
- [Estradiol co-treated with TGFB1 protein] results in decreased expression of MAOA mRNA (PMID 30165855)
- [Progesterone co-treated with Estradiol] results in increased expression of MAOA mRNA (PMID 17404688)
- [Estradiol co-treated with Progesterone] results in increased expression of MAOB mRNA (PMID 20660070)
- [Estradiol co-treated with TGFB1 protein] results in decreased expression of MAOB mRNA (PMID 30165855)
- [Progesterone co-treated with Estradiol] results in increased expression of MAOB mRNA (PMID 17404688)
- [Estradiol co-treated with Bucladesine co-treated with Medroxyprogesterone Acetate] results in decreased expression of MAP1A mRNA (PMID 20823114)
- [Estradiol co-treated with TGFB1 protein] results in increased expression of MAP1B mRNA (PMID 30165855)
- [Estradiol co-treated with TGFB1 protein] results in decreased expression of MAP2 mRNA (PMID 30165855)
- [Estradiol co-treated with TGFB1 protein] results in decreased expression of MAP2K6 mRNA (PMID 30165855)
- [Progesterone co-treated with Estradiol] results in increased expression of MAP2K6 mRNA (PMID 17404688)
- [Progesterone co-treated with Estradiol] results in increased expression of MAP3K4 mRNA (PMID 18692832)
- [Estradiol co-treated with Tetrachlorodibenzodioxin] results in decreased expression of MAP3K5 mRNA (PMID 19619570)
- [Estradiol co-treated with TGFB1 protein] results in decreased expression of MAP3K5 mRNA (PMID 30165855)
- [Progesterone co-treated with Estradiol] results in decreased expression of MAP3K7CL mRNA (PMID 17404688)
- [Estradiol co-treated with Bucladesine co-treated with Medroxyprogesterone Acetate] results in increased expression of MAP4K4 mRNA (PMID 20823114)
- [Estradiol co-treated with Progesterone] results in decreased expression of MAP4K4 mRNA (PMID 20660070)
- [Estradiol co-treated with TGFB1 protein] results in decreased expression of MAP7D2 mRNA (PMID 30165855)
- 1-(4-(6-bromobenzo(1,3)dioxol-5-yl)-3a,4,5,9b-tetrahydro-3H-cyclopenta(c)quinolin-8-yl)ethanone promotes the reaction [Estradiol results in increased phosphorylation of and results in increased activity of MAPK1 protein] (PMID 27071941)
- 2-(2-amino-3-methoxyphenyl)-4H-1-benzopyran-4-one inhibits the reaction [Estradiol results in increased phosphorylation of and results in increased activity of MAPK1 protein] (PMID 17689939, 27071941)
- 2-(2-amino-3-methoxyphenyl)-4H-1-benzopyran-4-one inhibits the reaction [Estradiol results in increased phosphorylation of MAPK1 protein] (PMID 15930183, 18544561, 20875696)
- 4-(2-phenyl-5,7-bis(trifluoromethyl)pyrazolo(1,5-a)pyrimidin-3-yl)phenol inhibits the reaction [Estradiol results in increased phosphorylation of and results in increased activity of MAPK1 protein] (PMID 27071941)
- 4-(6-bromo-1,3-benzodioxol-5-yl)-3a,4,5,9b-3H-cyclopenta(c)quinoline inhibits the reaction [1-(4-(6-bromobenzo(1,3)dioxol-5-yl)-3a,4,5,9b-tetrahydro-3H-cyclopenta(c)quinolin-8-yl)ethanone promotes the reaction [Estradiol results in increased phosphorylation of and results in increased activity of MAPK1 protein]] (PMID 27071941)
- 4-(6-bromo-1,3-benzodioxol-5-yl)-3a,4,5,9b-3H-cyclopenta(c)quinoline inhibits the reaction [Estradiol results in increased phosphorylation of and results in increased activity of MAPK1 protein] (PMID 27071941)
- 4-(6-bromo-1,3-benzodioxol-5-yl)-3a,4,5,9b-3H-cyclopenta(c)quinoline inhibits the reaction [Estradiol results in increased phosphorylation of MAPK1 protein] (PMID 31468104)
- afimoxifene inhibits the reaction [Estradiol results in increased phosphorylation of MAPK1 protein] (PMID 29890199)
- AG 1879 inhibits the reaction [Estradiol results in increased phosphorylation of and results in increased activity of MAPK1 protein] (PMID 27071941)
- AG 1879 inhibits the reaction [Estradiol results in increased phosphorylation of MAPK1 protein] (PMID 15930183)
- Epinephrine inhibits the reaction [Estradiol results in decreased phosphorylation of MAPK1 protein] (PMID 15292328)
- Estradiol promotes the reaction [tributyltin results in increased expression of and results in increased phosphorylation of MAPK1 protein] (PMID 23523586)
- Estradiol results in increased phosphorylation of and results in increased activity of MAPK1 mRNA (PMID 23409030)
- Estradiol results in increased phosphorylation of and results in increased activity of MAPK1 protein (PMID 15090535, 17689939, 18997820)
- Fulvestrant inhibits the reaction [Estradiol results in increased activity of MAPK1 protein] (PMID 14710592)
- Fulvestrant inhibits the reaction [Estradiol results in increased expression of MAPK1 protein modified form] (PMID 15319301)
- Fulvestrant inhibits the reaction [Estradiol results in increased phosphorylation of and results in increased activity of MAPK1 protein] (PMID 17689939, 27071941)
- Fulvestrant inhibits the reaction [Estradiol results in increased phosphorylation of MAPK1 protein] (PMID 20875696, 25616260)
- Isoproterenol inhibits the reaction [Estradiol results in decreased phosphorylation of MAPK1 protein] (PMID 15292328)
- methyl-beta-cyclodextrin inhibits the reaction [Estradiol results in increased phosphorylation of MAPK1 protein] (PMID 15930183)
- Mifepristone inhibits the reaction [Progesterone promotes the reaction [Estradiol results in increased phosphorylation of MAPK1 protein]] (PMID 15358673)
- Norepinephrine inhibits the reaction [Estradiol results in decreased phosphorylation of MAPK1 protein] (PMID 15292328)
- OR486 inhibits the reaction [Estradiol results in decreased phosphorylation of MAPK1 protein] (PMID 15292328)
- perfluorooctane sulfonic acid promotes the reaction [Estradiol results in increased phosphorylation of MAPK1 protein] (PMID 26234195)
- perfluorooctanoic acid promotes the reaction [Estradiol results in increased phosphorylation of MAPK1 protein] (PMID 26234195)
- Progesterone promotes the reaction [Estradiol results in increased phosphorylation of MAPK1 protein] (PMID 15358673)
- Resveratrol inhibits the reaction [Estradiol results in increased expression of MAPK1 protein modified form] (PMID 18462857)
- RTKI cpd inhibits the reaction [Estradiol results in increased phosphorylation of and results in increased activity of MAPK1 protein] (PMID 27071941)
- RTKI cpd inhibits the reaction [Estradiol results in increased phosphorylation of MAPK1 protein] (PMID 20875696, 25616260)
- SB 203580 inhibits the reaction [Estradiol results in increased phosphorylation of and results in increased activity of MAPK1 protein] (PMID 17689939)
- sodium arsenite inhibits the reaction [Estradiol results in increased phosphorylation of and results in increased activity of MAPK1 protein] (PMID 27071941)
- sodium arsenite promotes the reaction [Estradiol results in increased phosphorylation of MAPK1 protein] (PMID 25728338)
- Suramin inhibits the reaction [Estradiol results in increased phosphorylation of MAPK1 protein] (PMID 15930183)
- U 0126 inhibits the reaction [Estradiol results in increased phosphorylation of and results in increased activity of MAPK1 mRNA] (PMID 23409030)
- U 0126 inhibits the reaction [Estradiol results in increased phosphorylation of MAPK1 protein] (PMID 29890199, 31614463, 35429799)
- [U 0126 results in decreased phosphorylation of [MAPK3 protein co-treated with MAPK1 protein]] which results in decreased susceptibility to Estradiol (PMID 24440569)
- [Estradiol co-treated with TGFB1 protein] results in increased expression of MAPK11 mRNA (PMID 30165855)
- [Estradiol co-treated with Norethindrone Acetate] results in increased expression of MAPK14 mRNA (PMID 22217510)
- Estradiol inhibits the reaction [Hydrogen Peroxide results in increased expression of MAPK14 protein] (PMID 36567042)
- [Arsenic co-treated with Estradiol] results in increased expression of MAPK15 mRNA (PMID 33047385)
- 1-(4-(6-bromobenzo(1,3)dioxol-5-yl)-3a,4,5,9b-tetrahydro-3H-cyclopenta(c)quinolin-8-yl)ethanone promotes the reaction [Estradiol results in increased phosphorylation of and results in increased activity of MAPK3 protein] (PMID 27071941)
- 2-(2-amino-3-methoxyphenyl)-4H-1-benzopyran-4-one inhibits the reaction [Estradiol results in increased phosphorylation of and results in increased activity of MAPK3 protein] (PMID 17689939, 27071941)
- 2-(2-amino-3-methoxyphenyl)-4H-1-benzopyran-4-one inhibits the reaction [Estradiol results in increased phosphorylation of MAPK3 protein] (PMID 15930183, 18544561, 20875696)
- 4-(2-phenyl-5,7-bis(trifluoromethyl)pyrazolo(1,5-a)pyrimidin-3-yl)phenol inhibits the reaction [Estradiol results in increased phosphorylation of and results in increased activity of MAPK3 protein] (PMID 27071941)
- 4-(6-bromo-1,3-benzodioxol-5-yl)-3a,4,5,9b-3H-cyclopenta(c)quinoline inhibits the reaction [1-(4-(6-bromobenzo(1,3)dioxol-5-yl)-3a,4,5,9b-tetrahydro-3H-cyclopenta(c)quinolin-8-yl)ethanone promotes the reaction [Estradiol results in increased phosphorylation of and results in increased activity of MAPK3 protein]] (PMID 27071941)
- 4-(6-bromo-1,3-benzodioxol-5-yl)-3a,4,5,9b-3H-cyclopenta(c)quinoline inhibits the reaction [Estradiol results in increased phosphorylation of and results in increased activity of MAPK3 protein] (PMID 27071941)
- 4-(6-bromo-1,3-benzodioxol-5-yl)-3a,4,5,9b-3H-cyclopenta(c)quinoline inhibits the reaction [Estradiol results in increased phosphorylation of MAPK3 protein] (PMID 31468104)
- afimoxifene inhibits the reaction [Estradiol results in increased phosphorylation of MAPK3 protein] (PMID 29890199)
- AG 1879 inhibits the reaction [Estradiol results in increased phosphorylation of and results in increased activity of MAPK3 protein] (PMID 15615701, 27071941)
- AG 1879 inhibits the reaction [Estradiol results in increased phosphorylation of MAPK3 protein] (PMID 15930183)
- Epinephrine inhibits the reaction [Estradiol results in decreased phosphorylation of MAPK3 protein] (PMID 15292328)
- Estradiol promotes the reaction [tributyltin results in increased expression of and results in increased phosphorylation of MAPK3 protein] (PMID 23523586)
- Estradiol results in increased phosphorylation of and results in increased activity of MAPK3 mRNA (PMID 23409030)
- Estradiol results in increased phosphorylation of and results in increased activity of MAPK3 protein (PMID 15090535, 17689939, 18997820)
- Fulvestrant inhibits the reaction [Estradiol results in increased expression of MAPK3 protein modified form] (PMID 15319301)
- Fulvestrant inhibits the reaction [Estradiol results in increased phosphorylation of and results in increased activity of MAPK3 protein] (PMID 17689939, 27071941)
- Fulvestrant inhibits the reaction [Estradiol results in increased phosphorylation of MAPK3 protein] (PMID 20875696, 25616260)
- Isoproterenol inhibits the reaction [Estradiol results in decreased phosphorylation of MAPK3 protein] (PMID 15292328)
- methyl-beta-cyclodextrin inhibits the reaction [Estradiol results in increased phosphorylation of MAPK3 protein] (PMID 15930183)
- Mifepristone inhibits the reaction [Progesterone promotes the reaction [Estradiol results in increased phosphorylation of MAPK3 protein]] (PMID 15358673)
- Norepinephrine inhibits the reaction [Estradiol results in decreased phosphorylation of MAPK3 protein] (PMID 15292328)
- OR486 inhibits the reaction [Estradiol results in decreased phosphorylation of MAPK3 protein] (PMID 15292328)
- perfluorooctane sulfonic acid promotes the reaction [Estradiol results in increased phosphorylation of MAPK3 protein] (PMID 26234195)
- perfluorooctanoic acid promotes the reaction [Estradiol results in increased phosphorylation of MAPK3 protein] (PMID 26234195)
- Progesterone promotes the reaction [Estradiol results in increased phosphorylation of MAPK3 protein] (PMID 15358673)
- Resveratrol inhibits the reaction [Estradiol results in increased expression of MAPK3 protein modified form] (PMID 18462857)
- RTKI cpd inhibits the reaction [Estradiol results in increased phosphorylation of and results in increased activity of MAPK3 protein] (PMID 27071941)
- RTKI cpd inhibits the reaction [Estradiol results in increased phosphorylation of MAPK3 protein] (PMID 20875696, 25616260)
- SB 203580 inhibits the reaction [Estradiol results in increased phosphorylation of and results in increased activity of MAPK3 protein] (PMID 17689939)
- sodium arsenite inhibits the reaction [Estradiol results in increased phosphorylation of and results in increased activity of MAPK3 protein] (PMID 27071941)
- sodium arsenite promotes the reaction [Estradiol results in increased phosphorylation of MAPK3 protein] (PMID 25728338)
- Suramin inhibits the reaction [Estradiol results in increased phosphorylation of MAPK3 protein] (PMID 15930183)
- U 0126 inhibits the reaction [Estradiol results in increased phosphorylation of and results in increased activity of MAPK3 mRNA] (PMID 23409030)
- U 0126 inhibits the reaction [Estradiol results in increased phosphorylation of MAPK3 protein] (PMID 29890199, 31614463, 35429799)
- Estradiol inhibits the reaction [Hydrogen Peroxide results in increased expression of MAPK8 protein] (PMID 36567042)
- [Estradiol co-treated with TGFB1 protein] results in increased expression of MAPK8IP1 mRNA (PMID 30165855)
- [Estradiol co-treated with TGFB1 protein] results in increased expression of MAPK8IP2 mRNA (PMID 30165855)
- Tamoxifen inhibits the reaction [Estradiol results in increased expression of MAPT protein] (PMID 20579400)
- [Estradiol co-treated with TGFB1 protein] results in increased expression of MARCHF4 mRNA (PMID 30165855)
- [Estradiol co-treated with Progesterone] results in decreased expression of MARCKS mRNA (PMID 20660070)
- [Progesterone co-treated with Estradiol] results in decreased expression of MARCKS mRNA (PMID 17404688)
- [Estradiol co-treated with TGFB1 protein] results in increased expression of MARCKSL1 mRNA (PMID 30165855)
- [Estradiol co-treated with TGFB1 protein] results in increased expression of MARVELD1 mRNA (PMID 30165855)
- [Estradiol co-treated with Progesterone] results in increased expression of MATN2 mRNA (PMID 20660070)
- [Estradiol co-treated with Tetrachlorodibenzodioxin] results in increased expression of MATN2 mRNA (PMID 19619570)
- [Estradiol co-treated with TGFB1 protein] results in decreased expression of MATN2 mRNA (PMID 30165855)
- [Estradiol co-treated with TGFB1 protein] results in increased expression of MATN3 mRNA (PMID 30165855)
- [Progesterone co-treated with Estradiol] results in decreased expression of MATN4 mRNA (PMID 17404688)
- [Estradiol co-treated with Tetrachlorodibenzodioxin] results in increased expression of MB mRNA (PMID 19619570)
- Estradiol inhibits the reaction [sodium arsenite results in increased expression of MBD1 mRNA] (PMID 22952798)
- sulforaphane inhibits the reaction [Estradiol results in increased activity of MBD2 protein] (PMID 30684530)
- sulforaphane inhibits the reaction [Estradiol results in increased expression of MBD2 mRNA] (PMID 30684530)
- [Estradiol co-treated with [sodium arsenite results in increased abundance of Arsenic]] results in increased methylation of MBD4 promoter (PMID 35747940)
- Estradiol promotes the reaction [sodium arsenite results in decreased expression of MBD4 protein] (PMID 22952798)
- sodium arsenite promotes the reaction [Estradiol results in decreased expression of MBD4 mRNA] (PMID 22952798)
- sodium arsenite promotes the reaction [Estradiol results in decreased expression of MBD4 protein] (PMID 22952798)
- [Estradiol co-treated with TGFB1 protein] results in decreased expression of MBLAC2 mRNA (PMID 30165855)
- [Estradiol co-treated with TGFB1 protein] results in increased expression of MBOAT2 mRNA (PMID 30165855)
- [Estradiol co-treated with TGFB1 protein] results in increased expression of MCAM mRNA (PMID 30165855)
- [Estradiol co-treated with Tetrachlorodibenzodioxin] results in increased expression of MCCC1 mRNA (PMID 19619570)
- [Estradiol co-treated with TGFB1 protein] results in decreased expression of MCCC1 mRNA (PMID 30165855)
- [Estradiol co-treated with Tetrachlorodibenzodioxin] results in decreased expression of MCCC2 mRNA (PMID 19619570)
- [Estradiol co-treated with TGFB1 protein] results in increased expression of MCFD2 mRNA (PMID 30165855)
- [Estradiol co-treated with TGFB1 protein] results in decreased expression of MCIDAS mRNA (PMID 30165855)
- Tamoxifen inhibits the reaction [Estradiol results in increased expression of MCM4 mRNA] (PMID 24758408)
- Tamoxifen inhibits the reaction [Estradiol results in increased expression of MCM5 mRNA] (PMID 24758408)
- [Estradiol co-treated with Parathion] results in increased expression of MCM6 mRNA (PMID 17622325)
- Tamoxifen inhibits the reaction [Estradiol results in increased expression of MCM7 mRNA] (PMID 24758408)
- [Estradiol co-treated with TGFB1 protein] results in decreased expression of MCMDC2 mRNA (PMID 30165855)
- 4-(6-bromo-1,3-benzodioxol-5-yl)-3a,4,5,9b-3H-cyclopenta(c)quinoline inhibits the reaction [[Estradiol co-treated with TNF protein] results in increased expression of MCP1 mRNA] (PMID 36142876)
